Organism: Homo sapiens
Location: Peripheral membrane protein; Peripheral membrane protein; Endosome membrane; Golgi apparatus; trans-Golgi network membrane
General function: Involved in protein binding
Specific function: Plays a role in protein sorting and trafficking between the trans-Golgi network (TGN) and endosomes. Mediates the ARF- dependent recruitment of clathrin to the TGN and binds ubiquitinated proteins and membrane cargo molecules with a cytosolic acidic cluster-dileucine (AC-LL) motif
Domains: Alpha_adaptinC2 (PF02883), GAT (PF03127), VHS (PF00790)

Associated metabolites
Guanosine triphosphate

Gene Ontology
Component: clathrin adaptor complex; cell part; intracellular part; ap-type membrane coat adaptor complex; macromolecular complex; protein complex; cytoplasmic part; membrane coat; intracellular; golgi apparatus part
Function: protein binding; binding
Process: intracellular protein transport; protein transport; transport; establishment of localization; vesicle-mediated transport

References
PMID 15489334, PMID 16959974, PMID 8590280, PMID 11387475, PMID 14567678, PMID 10749927, PMID 10747089, PMID 10814529, PMID 11301005, PMID 11950392, PMID 12060753, PMID 12505986, PMID 14638859, PMID 14660606, PMID 14665628, PMID 15143060, PMID 15039775, PMID 12213833, PMID 12032548

Protein: ADP-ribosylation factor-binding protein GGA3 (gene GGA3, UniProt Q9NZ52, HMDBP08422, locus 17q25.1); also called Golgi-localized, gamma ear-containing, ARF-binding protein 3